HTATSF1 (HIV-1 Tat specific factor 1)
Homo sapiens, CollecTRI2

Regulator class: candidate transcription cofactor
Content: signed links from curated resources and from text mining of abstracts (ExTRI2); counts in brackets are statements of an increase or a decrease

Activated targets (1):
- TAT (tyrosine aminotransferase): ExTRI2 (3 up, 0 down); PMID 10454543, 9649438, 19479034

Targets with no sign in the literature, given a positive sign by the database's default rules (1):
- SF3B1 (splicing factor 3b subunit 1): ExTRI2; PMID 30567737
